Organism: Methanothermobacter thermautotrophicus (strain ATCC 29096 / DSM 1053 / JCM 10044 / NBRC 100330 / Delta H) (Methanobacterium thermoautotrophicum)

Sub-pathway: UDP from UMP (UMPK route)
Step 1 of 1: Uridylate kinase, gene pyrH (MTH_879), UniProt O26965, EC 2.7.4.22
  UMP + ATP = UDP + ADP [RHEA:24400]
  Regulation: Inhibited by UTP.
  Location: Cytoplasm
  Function: Catalyzes the reversible phosphorylation of UMP to UDP.
  Evidence for the pathway: by sequence model

Sub-pathway: CTP from UDP
Step 2 of 2: CTP synthase, gene pyrG (MTH_419), UniProt O26519, EC 6.3.4.2
  UTP + L-glutamine + ATP + H2O = CTP + L-glutamate + ADP + phosphate + 2 H(+) [RHEA:26426]
  L-glutamine + H2O = L-glutamate + NH4(+) [RHEA:15889]
  UTP + NH4(+) + ATP = CTP + ADP + phosphate + 2 H(+) [RHEA:16597]
  Regulation: Allosterically activated by GTP, when glutamine is the substrate; GTP has no effect on the reaction when ammonia is the substrate. The allosteric effector GTP functions by stabilizing the protein conformation that binds the tetrahedral intermediate(s) formed during glutamine hydrolysis. Inhibited by the product CTP, via allosteric rather than competitive inhibition.
  Function: Catalyzes the ATP-dependent amination of UTP to CTP with either L-glutamine or ammonia as the source of nitrogen. Regulates intracellular CTP levels through interactions with the four ribonucleotide triphosphates.
  Evidence for the pathway: by sequence model

Pathway: CTP biosynthesis via de novo pathway (pyrimidine metabolism) in Methanothermobacter thermautotrophicus (strain ATCC 29096 / DSM 1053 / JCM 10044 / NBRC 100330 / Delta H) (Methanobacterium thermoautotrophicum).
